Rbl1 (MGI:MGI:103300)
GO-CAM causal activity model. Organism: Mus musculus.

Annotated activities:
- Rbl1 acts causally upstream of or within negative regulation of gene expression [sequence orthology: PMID 25100735]
- Rbl1 acts causally upstream of or within negative regulation of transcription by RNA polymerase II [direct assay: PMID 7797074]
- Rbl1 has promoter-specific chromatin binding [sequence orthology: PMID 25100735]
- Rbl1 has protein binding; input Cebpa [physical interaction: PMID 10082561]
- Rbl1 has protein binding; input Neurod1 [physical interaction: PMID 15701640]
- Rbl1 has protein binding; input E2f4 [physical interaction: PMID 7797074]
Other statements:
- Rbl1 (located in nucleus) [direct assay: PMID 10082561]
- Rbl1 (part of transcription regulator complex) [direct assay: PMID 10082561]